2,2',3,3',4,4',5,6,6'-nonabromodiphenyl ether
Homo sapiens, Comparative Toxicogenomics Database, MeSH C512045

Effects on cell and tissue processes:
- 2,2',3,3',4,4',5,6,6'-nonabromodiphenyl ether affects hormone metabolic process, in Serum (PMID 23333513)
